tRNA-Containing-N2-dimethylguanine-10 (cpd28562) in ModelSEED biochemistry

formula C12H15N5O11P2R2, charge -2; SMILES *OP(=O)([O-])OC[C@H]1O[C@@H](n2cnc3c(=O)[nH]c(N(C)C)nc32)[C@H](O)[C@@H]1OP(=O)([O-])O*

Synonyms: a tRNA containing N2 dimethylguanine; an N2 dimethylguanine in tRNA; an N2-dimethylguanine10 in tRNA

MetaCyc tRNA-Containing-N2-Dimethylguanines, tRNA-Containing-N2-dimethylguanine-10

Formed in:
- S-Adenosyl-L-methionine + tRNA-Containing-N2-Methylguanine-10 <=> S-Adenosyl-homocysteine + H+ + tRNA-Containing-N2-dimethylguanine-10 (rxn22831)
- 2 S-Adenosyl-L-methionine + Guanine10-in-tRNA <=> 2 S-Adenosyl-homocysteine + 2 H+ + tRNA-Containing-N2-dimethylguanine-10 (rxn22832, EC 2.1.1.213)